Pathway: coenzyme A biosynthesis
Organism: Blochmanniella pennsylvanica (strain BPEN)

Class: Cofactor biosynthesis

Sub-pathway: CoA from (R)-pantothenate
Step 4 of 5: Phosphopantetheine adenylyltransferase, gene coaD (BPEN_634), UniProt Q491X2, EC 2.7.7.3
  (R)-4'-phosphopantetheine + ATP + H(+) = 3'-dephospho-CoA + diphosphate [RHEA:19801]
  Cofactors: Mg(2+)
  Location: Cytoplasm
  Function: Reversibly transfers an adenylyl group from ATP to 4'-phosphopantetheine, yielding dephospho-CoA (dPCoA) and pyrophosphate.
  Evidence for the pathway: by sequence model
Step 5 of 5: Dephospho-CoA kinase, gene coaE (BPEN_153), UniProt Q493P4, EC 2.7.1.24
  3'-dephospho-CoA + ATP = ADP + CoA + H(+) [RHEA:18245]
  Location: Cytoplasm
  Function: Catalyzes the phosphorylation of the 3'-hydroxyl group of dephosphocoenzyme A to form coenzyme A.
  Evidence for the pathway: by sequence model
